# Nilvadipine (JP19/USAN/INN)
KEGG drug D01908
Also called: Nivadil (TN)

Properties:
- Formula: C19H19N3O6
- Exact mass: 385.1274
- Mol weight: 385.37

Efficacy:
- Antihypertensive, Calcium channel blocker

Targets:
- CACNA1-L

Pathways of the targets:
- Calcium signaling pathway (hsa04020)
- Cardiac muscle contraction (hsa04260)
- Adrenergic signaling in cardiomyocytes (hsa04261)
- Vascular smooth muscle contraction (hsa04270)

Metabolism:
- Enzyme: CYP3A4

Class:
- Cardiovascular agent
- DG01575  Calcium channel blocker
- DG01496  Calcium channel L type blocker
- DG03231  Antihypertensive
- DG01928  Dihydropyridine calcium channel blocker
- Metabolizing enzyme substrate
- DG01633  CYP3A/CYP3A4 substrate
- DG02913  CYP3A4 substrate

Classification:
- Anatomical Therapeutic Chemical (ATC) classification > C CARDIOVASCULAR SYSTEM > C08 CALCIUM CHANNEL BLOCKERS > C08C SELECTIVE CALCIUM CHANNEL BLOCKERS WITH MAINLY VASCULAR EFFECTS > C08CA Dihydropyridine derivatives > C08CA10 Nilvadipine
- Therapeutic category of drugs in Japan > 2  Agents affecting individual organs > 21  Cardiovascular agents > 214  Antihypertensives > 2149  Others
- Drug groups > Cardiovascular agent > DG01575  Calcium channel blocker > DG01496  Calcium channel L type blocker
- Drug groups > Cardiovascular agent > DG03231  Antihypertensive > DG01928  Dihydropyridine calcium channel blocker
- Drug groups > Metabolizing enzyme substrate > DG01633  CYP3A/CYP3A4 substrate > DG02913  CYP3A4 substrate
- Drug classes > Cardiovascular agent > DG01928  Dihydropyridine calcium channel blocker
- Drug classes > Cardiovascular agent > DG03231  Antihypertensive
- Target-based classification of drugs > Ion channels > Voltage-gated ion channels > Calcium channels > CACNA1-L
- Drugs listed in the Japanese Pharmacopoeia > Chemicals
- Drug metabolizing enzymes and transporters [br08309.html] > Drug metabolizing enzymes

Comment:
- Dihydropyridine derivative
- Therapeutic category: 2149
- ATC code: C08CA10
- Product: D01908<JP>

Cross-references:
- CAS: 75530-68-6
- PubChem: 7848970
- ChEBI: 31911
- LigandBox: D01908
- J-GLOBAL: J22.253D
